Cytochrome P450 2B6 (CYP2B6, UniProt P20813)

Organism: Homo sapiens
Cofactors: Heme
EC: 1.14.13.-

Reactions catalysed:
Arachidonic acid + Oxygen => 14,15-Epoxy-5,8,11-eicosatrienoic acid + Water
Arachidonic acid + Oxygen => 11,12-Epoxyeicosatrienoic acid + Water
Arachidonic acid + Oxygen => 8,9-Epoxyeicosatrienoic acid + Water
Arachidonic acid + Oxygen => 5,6-Epoxy-8,11,14-eicosatrienoic acid + Water
Cyclophosphamide + Oxygen + NADPH + Hydrogen Ion => 4-Hydroxycyclophosphamide + Water + NADP
Ifosfamide => 4-Hydroxyifosfamide
Clopidogrel + Oxygen + Water => 2-Oxoclopidogrel + Hydrogen peroxide
2-Oxoclopidogrel => Active Metabolite of Clopidogrel
Cyclophosphamide + Oxygen + Water => Chloroacetaldehyde + 3-Dechloroethylifosfamide + Hydrogen peroxide
Ifosfamide + Oxygen + NADPH + Hydrogen Ion => 4-Hydroxyifosfamide + Water + NADP
Ifosfamide + Oxygen + Water => Chloroacetaldehyde + 3-Dechloroethylifosfamide + 2-Dechloroethylifosfamide + Hydrogen peroxide
Methadone => 2-ethyl-1,5-dimethyl-3,3-diphenylpyrrolinium (EDDP)
Valproic acid + Oxygen + Hydrogen Ion + NADPH => 5-Hydroxyvalproic acid + Water + NADP
Valproic acid + Oxygen + NADPH + Hydrogen Ion => 4-Hydroxyvalproic acid + Water + NADP
Carbamazepine + Oxygen + NADPH + Hydrogen Ion => 3-Hydroxycarbamazepine + Water + NADPH
Valproic acid + NAD => 4-ene-Valproic acid + NADH
Tramadol + Oxygen + NADH => N-Desmethyltramadol + Formaldehyde + NAD + Water
N-Desmethyltramadol + Oxygen + NADH => N,N-Didesmethyltramadol + Formaldehyde + NAD + Water
Nevirapine + Oxygen + NADPH + Hydrogen Ion => 8-Hydroxynevirapine + Water + NADP
Nevirapine + Oxygen + NADPH + Hydrogen Ion => 3-Hydroxynevirapine + Water + NADP
Nicotine => Nicotine imine + Hydrogen Ion
Tamoxifen + NADPH + Hydrogen Ion + Oxygen => 4'-Hydroxytamoxifen + Water + NADP
Hydroxyphenytoin + Oxygen + NADPH + Hydrogen Ion => Phenytoin catechol + Water + NADP
Ticlopidine + Hydrogen Ion + Oxygen + NADPH => 2-Oxoticlopidine + NADP + Water
2-Oxoticlopidine => UR-4501

Function:
Cytochromes P450 are a group of heme-thiolate monooxygenases. In liver microsomes, this enzyme is involved in an NADPH-dependent electron transport pathway. It oxidizes a variety of structurally unrelated compounds, including steroids, fatty acids, and xenobiotics. Acts as a 1,4-cineole 2-exo-monooxygenase.